MNXR172765: prostaglandin-endoperoxide synthase

Reaction: Reduced acceptor + (9Z,12Z,15Z)-octadecatrienoate + 2 O2 = Unknown + Acceptor + H2O
Not balanced or not checked.
Compounds:
- Reduced acceptor (MNXM1102420; sabiorkM:3063)
- (9Z,12Z,15Z)-octadecatrienoate (MNXM1108303; chebi:32387), C18H29O2, charge -1, SMILES CC/C=C\C/C=C\C/C=C\CCCCCCCC(=O)[O-]
- O2 (MNXM735438; chebi:15379), O2, charge 0, SMILES O=O
- Unknown (MNXM1104963; sabiorkM:7)
- Acceptor (MNXM8975; keggC:C00028)
- H2O (WATER; mnx:WATER), H2O, charge 0, SMILES [H]O[H]
EC numbers: 1.14.99.1 (prostaglandin-endoperoxide synthase)

The same reaction in each source database:
- SABIO-RK 14963: 2 O2 + alpha-Linolenate + Reduced acceptor = Unknown + H2O + Acceptor
